One subsystem of Zymomonas mobilis ZM4 (BioModels BIOMD0000001088), a genome-scale metabolic model of Zymomonas mobilis: 1 reaction and 1 gene.
The model assigns no subsystems; reactions are grouped by the KEGG pathway of their KEGG reaction, so a group may be only a fragment of its pathway.

reaction | equation | compartment | EC | gene rule | PMID
UDPglucose 6-dehydrogenase | H2O;Water + 2 NAD+; NAD; Nicotinamide adenine dinucleotide; DPN; Diphosphopyridine nucleotide; Nadide; beta-NAD+ + UDP-glucose; UDPglucose; UDP-D-glucose; Uridine diphosphate glucose; UDP-alpha-D-glucose → 2 NADH; DPNH; Reduced nicotinamide adenine dinucleotide + 3 H+;Hydron + UDP-glucuronate; UDPglucuronate; UDP-D-glucuronate; UDP-alpha-D-glucuronate | cytoplasm | 1.1.1.22 | Q5NPB7 | -

Subsystem: Ascorbate and aldarate metabolism